LONP1 in neurological, hepatic, and renal diseases
Role of LONP1 in human diseases: molecular mechanisms and therapeutic potential. Mingkang Li, et al. Cell Mol Biol Lett. 2026;31(NA). PMC12947462, F6

The role of LONP1 in neurological, hepatic, and renal diseases. A Neurological diseases: Under hypoxic or I/R conditions, compensatory upregulation of LONP1 expression inhibits cell death by reducing oxidative stress. In the early stage of I/R, baicalin exerts neuroprotective effects by synergistically regulating the LONP1-HIF-1α signaling axis: on the one hand, it inhibits the abnormal activation of PDK2 mediated by HIF-1α, and on the other hand, it promotes the degradation of PDK2 by LONP1, thereby restoring PDH activity and enhancing ATP generation. Additionally, tDCS releases PTEN’s transcriptional inhibition of LONP1 through the MCT1/PPA/PTEN axis, ultimately enhancing the neuroprotective effect mediated by LONP1. TRPC6-mediated activation of ERK1/2 enhances the resistance of dentate granule cells to status epilepticus by promoting LONP1 expression. Furthermore, LONP1 exerts neuroprotective effects by clearing caspase-3, HMGB1, and TDP-43. Metformin and SRT1720 exert neuroprotective effects under high glucose stress by upregulating LONP1 expression. Aβ42 interferes with the function of LONP1 through a dual pathway, leading to neuronal death in AD: it negatively regulates LONP1 transcriptional expression by activating m6A RNA methylation modification mediated by METTL3; concurrently, its direct binding to LONP1 inhibits its protease activity. ATF5 activates the UPRmt by regulating LONP1 to prevent apoptosis induced by Pb. B Hepatic diseases: APAP significantly downregulates LONP1 expression, leading to leakage of HSP60 from mitochondria and inducing inflammatory damage to liver cells. CGA reduces the hepatotoxicity of APAP by rescuing LONP1 expression. Additionally, LONP1 participates in the degradation of TDP-43 during APAP and CCL4-induced liver injury, reducing the cytotoxicity caused by abnormal accumulation of TDP-43. Overexpression of LONP1 alleviates hepatic gluconeogenesis by restoring the expression and activity of G6Pase and PCK1. The downregulation of LONP1 expression leads to an increase in ROS, subsequently inducing phosphorylation of JNK and p38 MAPK, ultimately resulting in increased gluconeogenesis and insulin resistance. C Renal diseases: Aging reduces the levels of METTL3 and IGF2BP2, leading to decreased stability and accelerated degradation of LONP1, resulting in proximal tubular cell death. TRPC6 inhibits the expression of LONP1 by activating ERK1/2, thereby promoting podocyte death in MCD. Additionally, OTA impairs Aco2 and HSP75 function by suppressing LONP1 expression, ultimately culminating in ROS-dependent cell. Exogenous H2S exerts therapeutic effects on DKD by inhibiting the degradation of SOD2 mediated by LONP1, alleviating oxidative stress-induced cell apoptosis. Furthermore, 84-B10 promotes LONP1 expression and degradation of HMGCS2, thereby improving mitochondrial function and staying CKD progression. LONP1, Lon protease 1; I/R, ischemia/reperfusion; HIF, hypoxia-inducible factor; PDK, pyruvate dehydrogenase kinase; PDH, pyruvate dehydrogenase; tDCS, transcranial direct current stimulation; MCT1, monocarboxylate transporter 1; PPA, propionate; PTEN, phosphatase and tensin homolog; TRPC6, transient receptor potential cation channel 6; ERK, extracellular signal-regulated protein kinase; HMGB1, high-mobility group box 1; TDP-43, TAR DNA-binding protein 43; AD, Alzheimer’s disease; ATF, transcription factor; Pb, lead; APAP, acetaminophen; HSP, heat shock protein; CGA, chlorogenic acid; PCK1, phosphoenolpyruvate carboxykinase 1; ROS, reactive oxygen species; JNK, c-Jun N-terminal kinase; MAPK, mitogen activated protein kinase; m6A, N6-methyladenosine; METTL3, methyltransferase-like 3; IGF2BP2, insulin-like growth factor 2 mRNA-binding protein 2; MCD, minimal change disease; OTA, ochratoxin A; Aco, aconitase; DKD, diabetic kidney disease; SOD, superoxide dismutase; HMGCS2, 3-hydroxy-3-methylglutaryl-CoA synthase 2; CKD, chronic kidney disease

Candidate Homo sapiens genes, from OCR of the figure and alias matching: LONP1, TRPC6, ATF3, HMGB1, PDK2, METTL3, ATF5, PTEN, CGA, PCK1, IRS1, ACO2, HMGCS2, SOD2, IGF2BP2
